LLGL1 (lethal giant larvae homolog 1 (Drosophila))
Signalling relations curated in SPIKE. Organism: Homo sapiens.

Upstream: ATM regulates (effect not stated) LLGL1 by phosphorylation. Homolog of Mice gene Llglh ID 16897 [Matsuoka 2007, PMID 17525332]
Interacts with: ACD (IP) [PMID 16169070, 16713569]; DVL1 [PMID 16251968]; MAP1LC3B [PMID 20562859]; GABARAPL1 [PMID 20562859]